Reaction: an electron-transfer quinol (MNXM162252) + butane (MNXM44968) + O2 (MNXM735438) = an electron-transfer quinone (MNXM2824) + (2R)-butan-2-ol (MNXM30835) + H2O (WATER)
Mass and charge balanced.
Compounds:
- an electron-transfer quinol (MNXM162252; metacycM:ETR-Quinols), C6H2O2*4, charge 0, SMILES [*]C1=C([*])C(O)=C([*])C([*])=C1O
- butane (MNXM44968; chebi:37808), C4H10, charge 0, SMILES CCCC
- O2 (MNXM735438; chebi:15379), O2, charge 0, SMILES O=O
- an electron-transfer quinone (MNXM2824; metacycM:ETR-Quinones), C6O2*4, charge 0, SMILES [*]C1=C([*])C(=O)C([*])=C([*])C1=O
- (2R)-butan-2-ol (MNXM30835; chebi:35686), C4H10O, charge 0, SMILES CC[C@@H](C)O
- H2O (WATER; mnx:WATER), H2O, charge 0, SMILES [H]O[H]

The same reaction in each source database:
- MetaCyc: butane + an electron-transfer quinol + dioxygen => (2R)-butan-2-ol + an electron-transfer quinone + H2O

Names: methane monooxygenase (particulate)
EC numbers: 1.14.18.3 (methane monooxygenase (particulate))
Source identifiers: MetaCyc RXN-17664
MetaNetX MNXR197005
